Pathway figure: Silencing of histone deacetylase 3 suppresses the development of esophageal squamous cell carcinoma through regulation of miR-494-mediated TGIF1
Paper: Silencing of histone deacetylase 3 suppresses the development of esophageal squamous cell carcinoma through regulation of miR-494-mediated TGIF1. Yang Yang, et al. Cancer Cell Int. 2022;22:191. PMC9109300, F7
Text mining of the figure suggests these Homo sapiens genes: HDAC3, SMAD4, SMAD2

Caption: Potential role of HDAC3/miR-494/TGIF1/TGFβ axis in ESCC. shRNA-mediated silencing of HDAC3 harbored the tumor suppressive property to curb proliferative, migratory and invasive capabilities of ESCC cells and to induce apoptotic process through activation of the TGFβ signaling pathway via target-inhibition of TGIF1 by miR-494
